Protein: Gss (glutathione synthetase)
Species: Mus musculus
Database: PhosphoSitePlus regulatory sites
Protein type: EC 6.3.2.3; Ligase; Other Amino Acids Metabolism - glutathione
UniProt: P51855

Modified sites with a known effect (1):
- Y270 phosphorylation: VVYFRDGyMPSQYNS | domain GSH_synth_ATP; GSH_synthase | function: enzymatic activity, inhibited | process: carcinogenesis, inhibited; cell growth, inhibited | note: Inhibits glutathione synthesis, induces cellular oxidative stress | PMID 38295166
